ade
Escherichia coli K-12 MG1655, RegulonDB 14.5

Location: 3843964-3845730, forward strand
Promoter sequences: the transcription start is the capital letter

Genes in order:
1. adeD (b3665): adenine deaminase

Transcription units:
- adeD, from promoter adep (sigma70), start -54 from adeD, sequence ttcagtgataattatcacatttcaattgcacattaatggatattctttaataatctcgcgAcgtttctttatgataaataa; repressed by H-NS. Weak evidence.
